cardiolipin biosynthesis II

Organism: Homo sapiens
Source: HumanCyc (Pathway Commons 12) PWY-5269

cardiolipin is an anionic membrane phospholipid. Along with phosphatidylglycerol, the anionic lipids are important for the biogenesis and function of membranes. Cardiolipin is present in the mitochondrial membrane in eukaryotes. Cardiolipin is formed by the condensation of one molecule of cdpdiacylglycerol and one molecule of l-1-phosphatidyl-glycerol.

Steps in order:

Reaction 1: a CDP-diacylglycerol + sn-glycerol-3-phosphate → CMP + an L-1-phosphatidylglycerol-phosphate + H+
sn-glycerol-3-phosphate + a CDP-diacylglycerol → an L-1-phosphatidylglycerol-phosphate + H+ + CMP
Compartment: cytosol
Catalyst: mitochondrial CDP-diacylglycerol--glycerol-3-phosphate 3-phosphatidyltransferase (PGS1) [endoplasmic reticulum membrane] (EC 2.7.8.5)
Where:
  a CDP-diacylglycerol = CDP-diacylglycerol
  an L-1-phosphatidylglycerol-phosphate = 1-(3-sn-phosphatidyl)-sn-glycerol 3-phosphate
Leads to: step 2

Reaction 2: an L-1-phosphatidylglycerol-phosphate + H2O → an L-1-phosphatidyl-glycerol + phosphate
an L-1-phosphatidylglycerol-phosphate + H2O → phosphate + an L-1-phosphatidyl-glycerol
Compartment: cytosol
EC 3.1.3.27
Where:
  an L-1-phosphatidyl-glycerol = phosphatidylglycerol
Leads to: step 3

Reaction 3: a CDP-diacylglycerol + an L-1-phosphatidyl-glycerol → a cardiolipin + CMP + H+
a CDP-diacylglycerol + an L-1-phosphatidyl-glycerol → a cardiolipin + H+ + CMP
Compartment: cytosol
Catalyst: CLS (CRLS1)
Where:
  a cardiolipin = cardiolipin

Participating genes (2): CRLS1, PGS1